Organism: Saccharomyces cerevisiae S288C
Assembly: Heterotetramer

Components:
SYN8 (Syntaxin-8, UniProt P31377), 1 copy
PEP12 (Syntaxin PEP12, UniProt P32854), 1 copy
YKT6 (Synaptobrevin homolog YKT6, UniProt P36015), 1 copy
VTI1 (t-SNARE VTI1, UniProt Q04338), 1 copy

Evidence: biological system reconstruction evidence based on inference from background scientific knowledge used in manual assertion (ECO:0005547)
References: PMID 16912714, PMID 20521906, PMID 24119662, PMID 12453154

Complex: Endosomal SNARE complex PEP12-VTI1-SYN8-YKT6
Complex Portal accession: CPX-5421

SNARE complex required for transport from the Golgi to endosomes. Mediates membrane fusion through the spontaneous assembly of four complementary SNARE (soluble N-ethylmaleimide-sensitive factor attachment protein receptors) motifs. SNAREs bind to each other in-trans, that is, with SNAREs anchored in each apposed tethered membrane. The assembly process leads to a tight connection between the linked membranes and initiates membrane fusion.

Properties: When interacting sets of SNAREs are combined, the SNARE motifs spontaneously associate to form elongated coiled coils of four intertwined, parallel alpha-helices (a SNAREpin), with each helix being provided by a different SNARE motif. The centre of the bundle contains 16 stacked layers of interacting side chains. These layers are largely hydrophobic, except for a central 0 layer that contains three highly conserved glutamine (Q) residues and one highly conserved arginine (R) residue. SNARE motifs are classified into Qa-, Qb-, Qc- and R-SNAREs and the hetero-oligomeric SNARE complexes that drive membrane fusion require that each parallel four-helix bundles is invariant and contains one each of the Qa-, Qb-, Qc- and R-SNAREs.

Gene Ontology: Golgi to endosome transport (GO:0006895); Golgi vesicle fusion to target membrane (GO:0048210); endosome membrane (GO:0010008); Golgi membrane (GO:0000139); intracellular protein transport (GO:0006886); SNARE complex (GO:0031201)